BRD7-SWI–SNF complex
Homo sapiens, CORUM

Functions: negative regulation of DNA-templated transcription
Cell line: HeLa S3/F1-BAF45
Purification: pull down
Reference: PMID 21447565

Subunits (11):
- SMARCA2 (SWI/SNF related BAF chromatin remodeling complex subunit ATPase 2): Probable global transcription activator SNF2L2
- BRD7 (bromodomain containing 7): Bromodomain-containing protein 7
- PHF10 (PHD finger protein 10): PHD finger protein 10
- SMARCE1 (SWI/SNF related BAF chromatin remodeling complex subunit E1): SWI/SNF-related matrix-associated actin-dependent regulator of chromatin subfamily E member 1
- PRMT5 (protein arginine methyltransferase 5): Protein arginine N-methyltransferase 5
- SMARCA4 (SWI/SNF related BAF chromatin remodeling complex subunit ATPase 4): Transcription activator BRG1
- SMARCD1 (SWI/SNF related BAF chromatin remodeling complex subunit D1): SWI/SNF-related matrix-associated actin-dependent regulator of chromatin subfamily D member 1
- SMARCC2 (SWI/SNF related BAF chromatin remodeling complex subunit C2): SWI/SNF complex subunit SMARCC2
- ACTL6A (actin like 6A): Actin-like protein 6A
- SMARCC1 (SWI/SNF related BAF chromatin remodeling complex subunit C1): SWI/SNF complex subunit SMARCC1
- ARID1A (AT-rich interaction domain 1A): AT-rich interactive domain-containing protein 1A
